MNXR95332: Acyl-CoA: diacylglycerol acyltransferase (16:0)

Reaction: hexadecanoyl-CoA (MNXM1106160) + 1,2-Diacyl-sn-glycerol (1-octadecanoyl,2-(9Z)-octadecenoyl, 18:0/18:1(9Z)) (MNXM145575) = CoA (MNXM727276) + Triacylglycerol (18:0/18:1(9Z)/16:0) (MNXM728783)
Not balanced or not checked.
Compounds:
- hexadecanoyl-CoA (MNXM1106160; chebi:57379), C37H62N7O17P3S, charge -4, SMILES CCCCCCCCCCCCCCCC(=O)SCCNC(=O)CCNC(=O)[C@H](O)C(C)(C)COP(=O)([O-])OP(=O)([O-])OC[C@H]1O[C@@H](N2C=NC3=C2N=CN=C3N)[C@H](O)[C@@H]1OP(=O)([O-])[O-]
- 1,2-Diacyl-sn-glycerol (1-octadecanoyl,2-(9Z)-octadecenoyl, 18:0/18:1(9Z)) (MNXM145575; biggM:12dgr1801819Z)
- CoA (MNXM727276; chebi:57287), C21H32N7O16P3S, charge -4, SMILES CC(C)(COP(=O)([O-])OP(=O)([O-])OC[C@H]1O[C@@H](N2C=NC3=C2N=CN=C3N)[C@H](O)[C@@H]1OP(=O)([O-])[O-])[C@@H](O)C(=O)NCCC(=O)NCCS
- Triacylglycerol (18:0/18:1(9Z)/16:0) (MNXM728783; biggM:tag1801819Z160)

The same reaction in each source database:
- BiGG ACOADAGAT1801819Z160 (Acyl-CoA: diacylglycerol acyltransferase (16:0)): Coenzyme A + Triacylglycerol (18:0/18:1(9Z)/16:0) = Palmitoyl-CoA (n-C16:0CoA) + 1,2-Diacyl-sn-glycerol (1-octadecanoyl,2-(9Z)-octadecenoyl, 18:0/18:1(9Z))
